N-(2-(3-(3,5-bis(trifluoromethyl)phenyl)ureido)ethyl)glycyrrhetinamide
organism not stated, Comparative Toxicogenomics Database, MeSH C568507

N-(2-(3-(3,5-bis(trifluoromethyl)phenyl)ureido)ethyl)glycyrrhetinamide results in decreased activity of protein:
- ALK, BMX, EPHB1, EPHB2, FES, FGFR2, FYN, IGF1R, MATK, PAK2, RET, ZAP70 (PMID 21888390)
